15(S)-HPETE <=> 15H-11,12-EETA
KEGG reaction R07042

[Equation]
15(S)-HPETE <=> 15H-11,12-EETA

[Compounds]
15(S)-HPETE (C05966, C20H32O4)
15H-11,12-EETA (C14781, C20H32O4)

[Substrate-product pairs]
15(S)-HPETE / 15H-11,12-EETA (RC01725)

[Pathways]
Arachidonic acid metabolism (map00590)
Metabolic pathways (map01100)

[Enzymes]
unspecific monooxygenase (EC 1.14.14.1)

[Orthologs]
cytochrome P450 family 2 subfamily C (CYP2C, K07413): human CYP2C19, CYP2C8, CYP2C9, CYP2C18
cytochrome P450 family 2 subfamily J (CYP2J, K07418): human CYP2J2
cytochrome P450 family 2 subfamily C8 (CYP2C8, K17718): human CYP2C8

[Comment]
CYP2J2/5/9, CYP2C8/11
